Reaction: H(+) (MNXM1) [side 1] + ADP (MNXM40333) [side 1] + cephradine (MNXM46074) [side 2] + phosphate (MNXM9) [side 1] = ATP (MNXM3) [side 1] + cephradine (MNXM46074) [side 1] + H2O (WATER) [side 1]
Mass and charge balanced. Transport between compartments.
Compounds:
- H(+) (MNXM1; mnx:PROTON), H, charge 1, SMILES [H+]
- ADP (MNXM40333; chebi:456216), C10H12N5O10P2, charge -3, SMILES NC1=NC=NC2=C1N=CN2[C@@H]1O[C@H](COP(=O)([O-])OP(=O)([O-])[O-])[C@@H](O)[C@H]1O
- cephradine (MNXM46074; chebi:3547), C16H19N3O4S, charge 0, SMILES CC1=C(C(=O)O)N2C(=O)[C@@H](NC(=O)[C@H](N)C3=CCC=CC3)[C@H]2SC1
- phosphate (MNXM9; chebi:43474), HO4P, charge -2, SMILES [H]OP(=O)([O-])[O-]
- ATP (MNXM3; chebi:30616), C10H12N5O13P3, charge -4, SMILES NC1=NC=NC2=C1N=CN2[C@@H]1O[C@H](COP(=O)([O-])OP(=O)([O-])OP(=O)([O-])[O-])[C@@H](O)[C@H]1O
- H2O (WATER; mnx:WATER), H2O, charge 0, SMILES [H]O[H]

The same reaction in each source database:
- ModelSEED: H2O [inside] + ATP [inside] + Cefradine [inside] = ADP [inside] + Phosphate [inside] + H+ [inside] + Cefradine [outside]

Names: xenobiotic-transporting ATPase; 3.6.3.44-RXN.ce.metaexp.CPD0-2068_CPD0-2068; ATP phosphohydrolase (steroid-exporting); ATP phosphohydrolase (xenobiotic-exporting); MDR protein; P-glycoprotein; PDR protein; multidrug-resistance protein; pleiotropic-drug-resistance protein; steroid-transporting ATPase
EC numbers: 3.6.3.44 (Transferred entry: 7.6.2.2)
Source identifiers: ModelSEED rxn18879
MetaNetX MNXR175181
